Type: chemical
Organism: Homo sapiens

Targets:
- [this chemical] up-regulates the activity of GNRH1 by chemical activation. PMID 22416801

Regulator: triptorelin
Identifier: CHEBI:63633